RHEA:66520: 1-(9Z,12Z-octadecadienoyl)-2-acyl-3-[beta-D-galactosyl]-sn-glycerol + 2 reduced [2Fe-2S]-[ferredoxin] + O2 + 2 H(+) = 1-(9Z,12Z,15Z-octadecatrienoyl)-2-acyl-3-[beta-D-galactosyl]-sn-glycerol + 2 oxidized [2Fe-2S]-[ferredoxin] + 2 H2O

Left side:
- 1-(9Z,12Z-octadecadienoyl)-2-acyl-3-[beta-D-galactosyl]-sn-glycerol [1-linoleoyl-2-acyl-3-[β-D-galactosyl]-sn-glycerol]: CHEBI:167151; formula C28H47O10R, charge 0; SMILES *C(=O)O[C@H](COC(=O)CCCCCCC/C=C\C/C=C\CCCCC)CO[C@@H]1O[C@H](CO)[C@H](O)[C@H](O)[C@H]1O
- O2 [dioxygen]: CHEBI:15379; formula O2, charge 0; SMILES O=O
- 2 x reduced [2Fe-2S]-[ferredoxin]: GENERIC:10001; reactive part [2Fe-2S](1+) (CHEBI:33738)
- 2 x H(+) [hydron]: CHEBI:15378; formula H, charge 1; SMILES [H+]
Right side:
- 1-(9Z,12Z,15Z-octadecatrienoyl)-2-acyl-3-[beta-D-galactosyl]-sn-glycerol [1-α-linolenoyl-2-acyl-3-[β-D-galactosyl]-sn-glycerol]: CHEBI:167128; formula C28H45O10R, charge 0; SMILES *C(=O)O[C@H](COC(=O)CCCCCCC/C=C\C/C=C\C/C=C\CC)CO[C@@H]1O[C@H](CO)[C@H](O)[C@H](O)[C@H]1O
- 2 x oxidized [2Fe-2S]-[ferredoxin]: GENERIC:10000; reactive part [2Fe-2S](2+) (CHEBI:33737)
- 2 x H2O [water]: CHEBI:15377; formula H2O, charge 0; SMILES O
Reaction SMILES (left to right): *C(=O)O[C@H](COC(=O)CCCCCCC/C=C\C/C=C\CCCCC)CO[C@@H]1O[C@H](CO)[C@H](O)[C@H](O)[C@H]1O.S1[Fe]S[Fe+]1.S1[Fe]S[Fe+]1.O=O.[H+].[H+]>>*C(=O)O[C@H](COC(=O)CCCCCCC/C=C\C/C=C\C/C=C\CC)CO[C@@H]1O[C@H](CO)[C@H](O)[C@H](O)[C@H]1O.S1[Fe+]S[Fe+]1.S1[Fe+]S[Fe+]1.[H]O[H].[H]O[H]
Status: approved, chemically balanced.
Gene Ontology function: GO:0102993 sn-2 acyl-lipid omega-3 desaturase (ferredoxin) activity
Specific form of: a (9Z,12Z)-octadecadienoyl-containing glycerolipid + 2 reduced [2Fe-2S]-[ferredoxin] + O2 + 2 H(+) = (9Z,12Z,15Z)-octadecatrienoyl-containing glycerolipid + 2 oxidized [2Fe-2S]-[ferredoxin] + 2 H2O (RHEA:46408)

Literature: PMID:8226956, PMID:17064923, PMID:12232435
